Complex: Cohesin complex, incomplete (Smc1b, Sycp1, Ss18I1)
Species: Mus musculus
Database: CORUM
Description: Cohesin-complex proteins ensure that sister chomatids remain paired during meiosis.
Synonyms: Cohesin complex, incomplete (Smc1b, Sycp1, Crest)
Functions: M phase; mitotic nuclear division; chromosome segregation; DNA binding; chromosome organization; chromosome
Purification: anti bait coimmunoprecipitation
Reference: PMID 15870106

Subunits (3):
- Smc1b (structural maintenance of chromosomes 1B): Structural maintenance of chromosomes protein 1B
- Ss18l1 (SS18, nBAF chromatin remodeling complex subunit like 1): Calcium-responsive transactivator
- Sycp1 (synaptonemal complex protein 1): Synaptonemal complex protein 1
